MNXR156654: R 3 Hydroxy 6 phenylhexanoic acid exchange

Reaction: 3 Hydroxy 6 phenylhexanoic acid (MNXM1092457) [side 1] = 3 Hydroxy 6 phenylhexanoic acid (MNXM1092457) [side 2]
Mass and charge balanced. Transport between compartments.
Compounds:
- 3 Hydroxy 6 phenylhexanoic acid (MNXM1092457; biggM:R_3hphxa)

The same reaction in each source database:
- BiGG EX_R_3hphxa_e (R 3 Hydroxy 6 phenylhexanoic acid exchange): 3 Hydroxy 6 phenylhexanoic acid [model boundary] = 3 Hydroxy 6 phenylhexanoic acid [extracellular]
- BiGG RHAP60tex (R 3 Hydroxyphenyl acid transport diffusion C60 extracellularperiplasm): 3 Hydroxy 6 phenylhexanoic acid [extracellular] = 3 Hydroxy 6 phenylhexanoic acid [periplasm]
- BiGG RHAP60tpp (R 3 Hydroxyphenyl acid transport diffusion C60 periplasm): 3 Hydroxy 6 phenylhexanoic acid [cytosol] = 3 Hydroxy 6 phenylhexanoic acid [periplasm]
